MNXR185342: mRNA (2'-O-methyladenosine-N(6)-)-methyltransferase

Reaction: a 5'-(N7-methyl 5'-triphosphoguanosine)-(N6,2'-O-dimethyladenosine)-[mRNA] (MNXM1101115) + S-adenosyl-L-homocysteine (MNXM1102167) = m7G5-pppAm-mRNAs (MNXM1101137) + S-adenosyl-L-methionine (MNXM1363767)
Not balanced or not checked.
Compounds:
- a 5'-(N7-methyl 5'-triphosphoguanosine)-(N6,2'-O-dimethyladenosine)-[mRNA] (MNXM1101115; metacycM:m7G5-pppm6Am-mRNAs), C23H30N10O20P4*, charge -3, SMILES [*]OP(=O)([O-])O[C@H]1[C@@H](OC)[C@H](N2C=NC3=C(NC)N=CN=C32)O[C@@H]1COP(=O)([O-])OP(=O)([O-])OP(=O)([O-])OC[C@H]1O[C@@H](N2C=[N+](C)C3=C2N=C(N)NC3=O)[C@H](O)[C@@H]1O
- S-adenosyl-L-homocysteine (MNXM1102167; chebi:57856), C14H20N6O5S, charge 0, SMILES NC1=NC=NC2=C1N=CN2[C@@H]1O[C@H](CSCC[C@H]([NH3+])C(=O)[O-])[C@@H](O)[C@H]1O
- m7G5-pppAm-mRNAs (MNXM1101137; seedM:cpd37019), C22H28N10O20P4*, charge -3, SMILES [*]OP(=O)([O-])O[C@H]1[C@@H](OC)[C@H](N2C=NC3=C(N)N=CN=C32)O[C@@H]1COP(=O)([O-])OP(=O)([O-])OP(=O)([O-])OC[C@H]1O[C@@H]([N+]2=CN(C)C3=C2N=C(N)NC3=O)[C@H](O)[C@@H]1O
- S-adenosyl-L-methionine (MNXM1363767; chebi:59789), C15H23N6O5S, charge 1, SMILES C[S+](CC[C@H]([NH3+])C(=O)[O-])C[C@H]1O[C@@H](N2C=NC3=C2N=CN=C3N)[C@H](O)[C@@H]1O
EC numbers: 2.1.1.62 (mRNA (2'-O-methyladenosine-N(6)-)-methyltransferase)

The same reaction in each source database:
- ModelSEED rxn43738: S-Adenosyl-L-methionine + m7G5-pppAm-mRNAs = S-Adenosyl-homocysteine + H+ + m7G5-pppm6Am-mRNAs
